TCP1 (Homo sapiens): relations recorded in Comparative Toxicogenomics Database
Gene-to-gene relations here were derived automatically, often by joining two papers through a shared chemical. They need not mean that one gene acts on the other.

TCP1 has its state changed by ABCB1 [PMID 25728017, 28903495]; ALAD [PMID 16341691, 19515364, 20510440, 28903495, 30025905, 30081045]; ALDH2 [PMID 28212632, 28903495]; BACH1 [PMID 28903495, 36096218]; FLOT1 [PMID 22669515, 25895662]; FLOT2 [PMID 22669515, 25895662]; GCLM [PMID 25728017, 28903495]; GSTT1 [PMID 25728017, 28903495]; HECTD4 [PMID 28212632, 28903495]; MT2A [PMID 22005883, 28903495]; MYL2 [PMID 28212632, 28903495]; OGA; SLC11A2 [PMID 25483413, 28903495]; SLC4A7 [PMID 17687451, 28903495]; STIM1 [PMID 24953315, 28903495]; TRPC1 [PMID 24953315, 28903495]; VDR [PMID 19515364, 20692022, 23433214, 28903495].
TCP1 is affected by 4,4'-sulfonyldiphenol [PMID 34186270]; Arsenic Trioxide [PMID 20458559, 25419056]; Bisphenol B [PMID 34186270]; Copper [PMID 24690739]; FR900359 [PMID 37730182]; Silver [PMID 26014281]; T-2 toxin [PMID 34581912]; Zinc deficiency [PMID 18593933]; acrolein [PMID 32699268]; acrylamide [PMID 32763439]; aflatoxin B1 [PMID 27153756]; albendazole [PMID 16861626]; alpha-pinene [PMID 32699268]; aristolochic acid A [PMID 33212167]; benzo[a]pyrene [PMID 27901495]; bisphenol A [PMID 30903817, 34186270]; bisphenol F [PMID 34186270]; bleomycin A5 [PMID 21040473]; bufalin [PMID 23091618]; cadmium atom [PMID 33040242]; caffeine [PMID 31195006, 35688186]; chromium(6+) [PMID 30690063]; copper(II) sulfate [PMID 19549813]; coumarin [PMID 35688186]; cyclosporin A [PMID 21163907, 22147139].
TCP1 is affected by dinophysistoxin 1 [PMID 28939011]; disulfiram [PMID 24690739]; enzyme inhibitor [PMID 23301498]; hydrogen peroxide [PMID 21179406]; ivermectin [PMID 16861626, 32959892]; lead(0) [PMID 28903495]; okadaic acid [PMID 28939011]; ozone [PMID 32699268, 35430440]; paracetamol [PMID 21163907, 33387578]; quartz [PMID 27917503]; ribonucleotide; silicon dioxide [PMID 25895662, 27917503]; sodium arsenite [PMID 30528433]; valproic acid [PMID 25979313]; volatile organic compound [PMID 32699268]; zoledronic acid [PMID 24714768].